Nxn: innate immunity interactions
Curated in InnateDB. Organism: Mus musculus.

- Complex of 3 interactors (physical association). anti tag coimmunoprecipitation, fibroblast, kidney, PMID 20400501; pull down, PMID 20400501
- Dvl2 interacts with Nxn (physical association). anti tag coimmunoprecipitation, fibroblast, embryonic fibroblast cell line, PMID 20400501
- Dvl3 interacts with Nxn (physical association). anti tag coimmunoprecipitation, fibroblast, embryonic fibroblast cell line, PMID 20400501
- FLII interacts with Nxn (physical association). anti tag coimmunoprecipitation, fibroblast, kidney, PMID 20400501; pull down, PMID 20400501
- Flii interacts with Nxn (physical association). anti tag coimmunoprecipitation, fibroblast, embryonic fibroblast cell line, PMID 20400501; anti bait coimmunoprecipitation, fibroblast, embryonic fibroblast cell line, PMID 20400501
- Hdac6 interacts with Nxn (physical association). anti tag coimmunoprecipitation, fibroblast, embryonic fibroblast cell line, PMID 20400501
- Mthfd1 interacts with Nxn (physical association). anti tag coimmunoprecipitation, fibroblast, embryonic fibroblast cell line, PMID 20400501
- Nxn interacts with Dvl1 (physical association). anti tag coimmunoprecipitation, fibroblast, embryonic fibroblast cell line, PMID 20400501
- Nxn interacts with Myd88 (physical association). anti tag coimmunoprecipitation, fibroblast, kidney, PMID 20400501; anti bait coimmunoprecipitation, fibroblast, embryonic fibroblast cell line, PMID 20400501